Pathway figure: NFKB signaling pathway and upregulated DEGs in NFKB signaling pathway from KEGG enrichment analysis of R
Paper: Transcriptome analysis reveals differential immune related genes expression in Ruditapes philippinarum under hypoxia stress: potential HIF and NF-κB crosstalk in immune responses in clam. Hongtao Nie, et al. BMC Genomics. 2020;21:318. PMC7181582, F7
Text mining of the figure suggests these Homo sapiens genes: DAO, TOE1, LAT, ATM, BLNK, SYK, BCR, LYN, TRAF6, TRADD, TRIM25, LBP, CD14, 100187907, MT-CO2, BTK, CNTF, NGF, EGF, CD40, TRAF3, LTA, LTB, LTBR

Caption: The NF-κB signaling pathway and upregulated DEGs in NF-κB signaling pathway from KEGG enrichment analysis of R. philippinarum under hypoxia challenge. The red box indicates the upregulated genes in NF-κB signaling pathway
